# ppiD

Organism: Escherichia coli K-12 MG1655
Source: RegulonDB 14.5
Location: 461915-463786, forward strand
Promoter sequences: the transcription start is the capital letter

Genes in order:
1. ppiD (b0441): periplasmic folding chaperone

Transcription units:
- ppiD, from promoter ppiDp1 (sigma32), start -77 from ppiD, sequence cttttttatttgtattcggtgactttctgcgtcttgtgggctgacaattgcccccgtttcTtgtcacaataggcctttgcg. Weak evidence.
- ppiD, from promoter ppiDp2 (sigma70), start -96 from ppiD, sequence ggcgcatctactgatgtgccttttttatttgtattcggtgactttctgcgtcttgtgggcTgacaattgcccccgtttctt; activated by CpxR-phosphorylated. Weak evidence.
